CDC14B
Organism: Homo sapiens
Modification: phosphorylation
Protein name: Dual specificity protein phosphatase CDC14B

Substrates and sites (the sources may list a subunit or partner of the modifying enzyme):
1. KMT5A: Ser100 [SIGNOR; PMID 20966048]
2. MAPK6: Ser684 [SIGNOR; PMID 20236090]; Ser688 [SIGNOR; PMID 20236090]; Thr698 [SIGNOR; PMID 20236090]; Ser705 [SIGNOR; PMID 20236090]
3. SIRT2: Ser368 [SIGNOR; PMID 17488717]
4. SKP2: Ser64 [SIGNOR; PMID 18239684]
5. TP53: Ser315 [SIGNOR; PMID 10644693]